In the nucleus, TERT performs both canonical (elongates telomeric ends) and non-canonical functions (participates in the regulation of gene expression)
Multiple Actions of Telomerase Reverse Transcriptase in Cell Death Regulation. Anastasia I. Palamarchuk, et al. Biomedicines. 2023 Apr;11(4). PMC10136030, F4

In the nucleus, TERT performs both canonical (elongates telomeric ends) and non-canonical functions (participates in the regulation of gene expression). Maintenance of a normal telomere structure suppresses ATM/ATR signaling and thus reduces the activity of p53, a negative telomerase regulator. TERT alone or together with transcription factors of NF-κB, Wnt/β-catenin signaling pathways stimulates the expression of anti-apoptotic factors, reducing the level of pro-apoptotic. In the cytoplasm, it diminishes cytosol acidification and prevents the ER stress-response progression. TERT contains a BH3-like domain which can probably bind to proteins of the BCL-2 family and regulate apoptosis. In mitochondria, telomerase reduces the level of ROS production and restores mitochondrial function. Additionally, TERT is likely to be involved in mitochondrial DNA repair and regulation of mitochondrial gene expression. Hence, BCL-2 family proteins are regulated at the transcriptional level and by protein–protein interactions with telomerase and p53. Oligomerization of proapoptotic proteins Bax and Bak leads to the formation of MOMP and the release of cyt c, SMAC/DIABLO, AIF and ENDOG from mitochondria. Cyt c in the cytoplasm induces apoptosome assembly by interacting with Apaf1 and pro-caspase 9, which leads to the activation of caspase 9 and further triggering of the cascade of caspases through activation of caspases 3 and 7 and, finally, to cell death by apoptosis. Normally, caspases are blocked by IAPs and XIAP, but SMAC/DIABLO released from mitochondria blocks them. AIF and ENDOG induce destruction of intracellular contents, along with DNA cleavage, followed by activation of ATM/ATR signaling. Apoptosis can also be induced by an external pathway from the death receptor and the formation of the DISC complex, which can be inhibited by c-FLIPs. The DISC assembly activates caspase 8, which can either directly trigger a cascade of caspases, or proteolytically cleave Bid to form tBid, which triggers the oligomerization of Bax–Bak. The up arrow (red) means increase and the down arrow (red) means decrease.

Possible Homo sapiens genes, matched automatically to the figure's text: TERT, ATR, ATM, BAX, BID, ENDOG, CCND1, XIAP
